Organism: Arabidopsis thaliana
Source: PlantGSEA

Genes (24):
AAK6, ADK, ADK1, ADSS, AGK2, AMK2, AT1G16350, AT1G17410, AT1G36280, AT1G63660, AT1G79470, AT2G39270, AT3G01820, AT4G18440, AT4G23900, AT5G35170, AT5G50370, GK-1, NDPK1, NDPK2, NDPK3, RNR1, RNR2A, TSO2

Gene set: PURINE_NUCLEOTIDE_METABOLISM_
purine nucleotide metabolism (phosphotransfer and nucleotide modification)
Collection: other
